One subsystem of iNF517, a genome-scale metabolic model of Lactococcus lactis subsp. cremoris MG1363: 1 reaction and 1 gene.

1. Glutamate Decarboxylase, EC 4.1.1.15
   L-Glutamate + H+ → 4-Aminobutanoate + CO2  (cytosol)
   Genes: LLMG_RS05970
   Rhea 17787, 17785; KEGG R00261; MetaNetX MNXR95942

Subsystem: Glutamate metabolism